TCR-mediated integrin activation inside-out signaling
Memory T Cell Migration. Qianqian Zhang, et al. Front Immunol. 2015;6:504. PMC4591505, Figure 1

TCR-mediated integrin activation inside-out signaling. This figure outlines the key mediators in the TCR signaling-mediated integrin (LFA-1) activation pathway. ADAP and SKAP1 are two adaptor proteins involved in this pathway, functioning by synergistically recruiting RapL–Rap1–GTP complex to the integrin cytosolic tail and leading to integrin confirmation changes and membrane clustering [modified from Ref. ()].

Text mining of the figure suggests these Homo sapiens genes: LAT, PLCG1, SKAP1
